Pathway figure: HSCs in MASLD
Paper: MASLD development: From molecular pathogenesis toward therapeutic strategies. Zhu Yang, et al. Chin Med J (Engl). 2025 Jul 10;138(15). PMC12321477, F4
Text mining of the figure suggests these Homo sapiens genes: TGFB1, TGFB2, TGFB3, VEGFA, VEGFB, VEGFC, VEGFD, PGF, KDR, SMAD1, SMAD4, SMAD5, SMAD6, SMAD7, SMAD9, SMAD2, SMAD3, PDGFA, PDGFB, PDGFC, PDGFD, AKT1, PTK2B

Caption: Roles of HSCs in MASLD. In HSCs, TGF-β acts through the SMAD pathway to promote HSC activation. PDGF induces ERK-MAPK and PI3K-Akt/PKB signaling, which promotes HSC proliferation. PDGF also induces HSC activation through the SHP2–REDD1–mTOR pathway via EV release. VEGF induces the proliferation of HSCs via VEGFR2. AKT/PKB: Protein kinase B; ECM: Extracellular matrix; ERK: Extracellular signal-regulated protein kinase; EV: Extracellular vesicle; HSCs: Hepatic stellate cells; MAPK: Mitogen-activated protein kinase; MASLD: Metabolic dysfunction-associated steatotic liver disease; mTOR: Mechanistic target of rapamycin; PDGF: Platelet-derived growth factor; PI3K: Phosphatidylinositol 3-kinase; REDD1: Regulated in development and DNA damage response 1; SHP2: Src homology 2-containing protein tyrosine phosphatase 2; SMAD: Small mothers against decapentaplegic protein; TGF-β: Transforming growth factor β; VEGF: Vascular endothelial growth factor; VEGFR2: Vascular endothelial growth factor receptor 2
